DARS1 (aspartyl-tRNA synthetase)
Signalling relations curated in SPIKE. Organism: Homo sapiens.

Interacts with: PIK3R1 [PMID 17474147]; NDRG1 (Y2H) [PMID 17145710]; MAP3K7 (Y2H) [PMID 14743216, 17145710]; EEF1A1 (IP) [PMID 16189514]; HSP90AA1 (IP) [PMID 10913161, 16189514]; AIMP2 (Y2H) [PMID 16189514]